Organism: Homo sapiens
Source: HPA subcellular, additional location

Members (10):
1. CBLN1, CBLN2, CBLN4, HSPA1A, HSPA1B, HSPA1L, HSPA2, HSPA6, HSPA8, RIBC2

Category: Calyx;Perinuclear theca